# GSK 4716
KEGG compound C15642

## Properties
- Formula: C17H18N2O2
- Exact mass: 282.1368
- Mol weight: 282.337

## Cross-references
- CAS: 101574-65-6
- PubChem: 17396632
- ChEBI: 80000
- NIKKAJI: J2.404.851I
